Acrofacial dysostosis
KEGG disease H01376
Category: Congenital malformation

Acrofacial dysostosis (AFD) is a heterogeneous group of disorders combining mandibulofacial dysostosis (micrognathia and ear anomalies) with limb defects. The predominantly preaxial form is called Nager AFD, the predominantly postaxial form of AFD (POADS) is also known as the Genee-Wiedemann or Miller syndrome. Among several AFDs, causative mutations have recently been identified in an enzyme involved in pyrimidine biosynthesis in association with Miller syndrome, and in a component of the pre-mRNA spliceosomal complex with respect to Nager syndrome.

Genes:
* (AFD1) SF3B4 (splicing factor 3b subunit 4)
* (AFDCIN) POLR1A (RNA polymerase I subunit A)
* (POADS) DHODH (dihydroorotate dehydrogenase (quinone))
* (WAD) EVC2 (EvC ciliary complex subunit 2)
* (WAD) EVC (EvC ciliary complex subunit 1)

Pathways:
* Pyrimidine metabolism (hsa00240)
* Hedgehog signaling pathway (hsa04340)
* Spliceosome (hsa03040)

Networks:
* Spliceosome (nt06547)

Subgroups:
* Acrofacial dysostosis 1, Nager type (AFD1)
* Acrofacial dysostosis, Cincinnati type
* Miller syndrome/ Postaxial acrofacial dysostosis (POADS)
* Weyers acrofacial dysostosis (WDS)

Classification:
* Human diseases in ICD-11 classification > 20 Developmental anomalies > Multiple developmental anomalies or syndromes > LD25  Syndromes with face or limb anomalies as a major feature
* Pathway-based classification of diseases > Replication, repair and transcription > nt06547  Spliceosome

Cross-references:
* ICD-11: LD25.2
* MeSH: C537680 C538184
* OMIM: 154400 616462 263750

References:
* Opitz JM et al. Acrofacial dysostoses: review and report of a previously undescribed condition: the autosomal or X-linked dominant Catania form of acrofacial dysostosis. Am J Med Genet 47:660-78 (1993) PMID:8266994
* Trainor PA and Andrews BT. Facial dysostoses: Etiology, pathogenesis and management. Am J Med Genet C Semin Med Genet 163:283-94 (2013) doi:10.1002/ajmg.c.31375
* Verrotti C et al. Acrofacial dysostosis syndromes: a relevant prenatal dilemma. A case report and brief literature review. J Matern Fetal Neonatal Med 20:487-90 (2007) doi:10.1080/14767050701398447
* Wieczorek D. Human facial dysostoses. Clin Genet 83:499-510 (2013) doi:10.1111/cge.12123
* Bernier FP et al. Haploinsufficiency of SF3B4, a component of the pre-mRNA spliceosomal complex, causes Nager syndrome. Am J Hum Genet 90:925-33 (2012) PMID:22541558 [SF3B4]
* Weaver KN et al. Acrofacial Dysostosis, Cincinnati Type, a Mandibulofacial Dysostosis Syndrome with Limb Anomalies, Is Caused by POLR1A Dysfunction. Am J Hum Genet 96:765-74 (2015) PMID:25913037 [POLR1A]
* Ng SB et al. Exome sequencing identifies the cause of a mendelian disorder. Nat Genet 42:30-5 (2010) PMID:19915526 [DHODH]
* Ye X et al. A novel heterozygous deletion in the EVC2 gene causes Weyers acrofacial dysostosis. Hum Genet 119:199-205 (2006) PMID:16404586 [EVC2]
* Ruiz-Perez VL et al. Mutations in a new gene in Ellis-van Creveld syndrome and Weyers acrodental dysostosis. Nat Genet 24:283-6 (2000) PMID:10700184 [EVC]
